Drug: Ximelagatran (JAN/USAN/INN)
KEGG drug D01981
Also called: Exanta (TN)

Properties
Formula: C24H35N5O5
Exact mass: 473.2638
Mol weight: 473.56

Efficacy
Anticoagulant, Thrombin inhibitor

Targets
F2a

Pathways of the targets
Complement and coagulation cascades (hsa04610)
Platelet activation (hsa04611)

Class
Blood modifier agent
DG01950  Antithrombotic agent
DG01511  Thrombin inhibitor

Classification
Anatomical Therapeutic Chemical (ATC) classification > B BLOOD AND BLOOD FORMING ORGANS > B01 ANTITHROMBOTIC AGENTS > B01A ANTITHROMBOTIC AGENTS > B01AE Direct thrombin inhibitors > B01AE05 Ximelagatran
Drug groups > Blood modifier agent > DG01950  Antithrombotic agent > DG01511  Thrombin inhibitor
Target-based classification of drugs > Peptidases and inhibitors > Serine peptidases > Chymotrypsin family > F2a
Prodrugs [br08324.html]

Comment
Active form of prodrug: Melagatran
ATC code: B01AE05

Cross-references
CAS: 192939-46-1
PubChem: 7849043
ChEBI: 65172
LigandBox: D01981
